D-galactose 6-phosphate degradation in Streptococcus pyogenes serotype M12 (strain MGAS2096)

Class: Carbohydrate metabolism

Sub-pathway: D-tagatose 6-phosphate from D-galactose 6-phosphate
Step 1 of 1: Galactose-6-phosphate isomerase subunit LacB, gene lacB (MGAS2096_Spy1662), UniProt Q1J9U7, EC 5.3.1.26
  aldehydo-D-galactose 6-phosphate = keto-D-tagatose 6-phosphate [RHEA:13033]
  Evidence for the pathway: by sequence model
